EC 1.1.1.205: IMP dehydrogenase (BRENDA) (part 14 of 15)

Protein in Eimeria tenella: studied in [Hupe 1986, Hedstrom 1999, Hedstrom 2009]
Substrates and products in Eimeria tenella: inosine 5'-phosphate + NAD+ + H2O -> xanthosine 5'-phosphate + NADH [Hupe 1986]; inosine 5'-phosphate + NAD+ + H2O -> xanthosine 5'-phosphate + NADH + H+ [Hedstrom 2009]
Cofactors in Eimeria tenella: NAD+ [Hupe 1986, Hedstrom 2009]
Inhibitors (-) in Eimeria tenella: Mycophenolic acid (50% inhibition at 0.0003 mM, reversible by guanine) [Hupe 1986]; NADH [Hupe 1986]; overview [Hedstrom 1999]; mizoribine [Hedstrom 2009]; Mycophenolic acid [Hedstrom 2009]
Ki in Eimeria tenella: 0.000071 mM for Mycophenolic acid (at a fixed concentration of 0.5 mM NAD+ and 0.03 mM IMP) [Hupe 1986]; 0.000178 mM for Mycophenolic acid (at a fixed concentration of 0.5 mM NAD+) [Hupe 1986]; 0.00069 mM for Mycophenolic acid [Hupe 1986]; 0.00069 mM for Mycophenolic acid (at a fixed concentration of 0.03 mM IMP) [Hupe 1986]
KM in Eimeria tenella: 0.03 mM for IMP [Hupe 1986]; 0.15 mM for NAD+ [Hupe 1986]; overview [Hedstrom 1999]
kcat in Eimeria tenella: overview [Hedstrom 1999]
Source tissue in Eimeria tenella: oocyte [Hupe 1986]
pH optimum in Eimeria tenella: 8.5 (increase of activity with increasing pH up to 8.5) [Hupe 1986]
Storage in Eimeria tenella: -80°C, most activity is lost [Hupe 1986]
Names used in Eimeria tenella: IMPDH [Hedstrom 2009]; inosine 5'-monophosphate dehydrogenase [Hedstrom 2009]

Protein in Trypanosoma brucei brucei: P50098 [Suganuma 2016, Nass 2020]
Natural substrates and products in Trypanosoma brucei brucei: IMP + NAD+ + H2O -> XMP + NADH + H+ [Nass 2020]
Cofactors in Trypanosoma brucei brucei: NAD+ [Nass 2020]
Inhibitors (-) in Trypanosoma brucei brucei: (E)-6-(4-hydroxy-6-methoxy-7-methyl-3-oxo-1,3-dihydroisobenzofuran-5-yl)-4-methyl-N-(1,3,4-thiadiazol-2-yl)hex-4-enamide (14.50% inhibition at 0.001 mg) [Suganuma 2016]; (E)-6-(4-hydroxy-6-methoxy-7-methyl-3-oxo-1,3-dihydroisobenzofuran-5-yl)-4-methyl-N-(1H-1,2,4-triazol-5-yl)hex-4-enamide (46.13% inhibition at 0.001 mg) [Suganuma 2016]; (E)-6-(4-hydroxy-6-methoxy-7-methyl-3-oxo-1,3-dihydroisobenzofuran-5-yl)-4-methyl-N-(1H-tetrazol-5-yl)hex-4-enamide (22.99% inhibition at 0.001 mg) [Suganuma 2016]; (E)-6-(4-hydroxy-6-methoxy-7-methyl-3-oxo-1,3-dihydroisobenzofuran-5-yl)-4-methyl-N-(4H-1,2,4-triazol-4-yl)hex-4-enamide (14.29% inhibition at 0.001 mg) [Suganuma 2016]; (E)-6-(4-hydroxy-6-methoxy-7-methyl-3-oxo-1,3-dihydroisobenzofuran-5-yl)-4-methyl-N-(pyridin-2-yl)hex-4-enamide (7.83% inhibition at 0.001 mg) [Suganuma 2016]; (E)-6-(4-hydroxy-6-methoxy-7-methyl-3-oxo-1,3-dihydroisobenzofuran-5-yl)-4-methyl-N-(thiazol-2-yl)hex-4-enamide (22.27% inhibition at 0.001 mg) [Suganuma 2016]; (E)-6-(4-hydroxy-6-methoxy-7-methyl-3-oxo-1,3-dihydroisobenzofuran-5-yl)-4-methylhex-4-enethioic S-acid (11.56% inhibition at 0.001 mg) [Suganuma 2016]; (E)-N-hydroxy-6-(4-hydroxy-6-methoxy-7-methyl-3-oxo-1,3-dihydroisobenzofuran-5-yl)-4-methylhex-4-enamide (5.24% inhibition at 0.001 mg) [Suganuma 2016]; (R,E)-7-hydroxy-5-methoxy-4-methyl-6-(3-methyl-6-(oxiran-2-yl)-6-oxohex-2-en-1-yl)isobenzofuran-1(3H)-one (9.03% inhibition at 0.001 mg) [Suganuma 2016]; (S,E)-7-hydroxy-5-methoxy-4-methyl-6-(3-methyl-6-(oxiran-2-yl)-6-oxohex-2-en-1-yl)isobenzofuran-1(3H)-one (9.28% inhibition at 0.001 mg) [Suganuma 2016]; Mycophenolic acid (82.99% inhibition at 0.001 mg, inhibits the enzyme activity and leads to complete inhibition of proliferation of Trypanosoma at below 0.001 mM. Mycophenolic acid derivatives can act as trypanocidal drugs with trypanocidal activity) [Suganuma 2016]; Pentamidine (complete inhibition at 500 ng/ml) [Suganuma 2016]; S-(prop-1-en-2-yl) (E)-6-(4-hydroxy-6-methoxy-7-methyl-3-oxo-1,3-dihydroisobenzofuran-5-yl)-4-methylhex-4-enethioate (16.47% inhibition at 0.001 mg) [Suganuma 2016]
Crystal structure in Trypanosoma brucei brucei: serial femtosecond crystallography [Nass 2020]
Cloning in Trypanosoma brucei brucei: expressed in Sf9 insect cells [Nass 2020]
Names used in Trypanosoma brucei brucei: IMP dehydrogenase [Suganuma 2016]; IMPDH [Nass 2020]; inosine-5'-monophosphate dehydrogenase [Nass 2020]

Protein in Penicillium brevicompactum: mpaF (F1DBB2) [Hansen 2011]; studied in [Freedman 2020]
Natural substrates and products in Penicillium brevicompactum: IMP + NAD+ + H2O -> XMP + NADH + H+ [Freedman 2020]
Cofactors in Penicillium brevicompactum: NAD+ [Freedman 2020]
Inhibitors (-) in Penicillium brevicompactum: the enzyme is not inhibited by mycophenolic acid [Freedman 2020]
KM in Penicillium brevicompactum: 0.079 mM for IMP (mutant enzyme S267A of isoform IMPDHA, at pH 8.0 and 25°C) [Freedman 2020]; 0.093 mM for IMP (wild type enzyme isoform IMPDHA, at pH 8.0 and 25°C) [Freedman 2020]; 0.33 mM for NAD+ (mutant enzyme S267A of isoform IMPDHA, at pH 8.0 and 25°C) [Freedman 2020]; 0.4 mM for NAD+ (wild type enzyme isoform IMPDHA, at pH 8.0 and 25°C) [Freedman 2020]
kcat in Penicillium brevicompactum: 1.6 s-1 for NAD+ (mutant enzyme S267A of isoform IMPDHA, at pH 8.0 and 25°C) [Freedman 2020]; 1.6 s-1 for IMP (mutant enzyme S267A of isoform IMPDHA, at pH 8.0 and 25°C) [Freedman 2020]; 2.7 s-1 for NAD+ (wild type enzyme isoform IMPDHA, at pH 8.0 and 25°C) [Freedman 2020]; 2.7 s-1 for IMP (wild type enzyme isoform IMPDHA, at pH 8.0 and 25°C) [Freedman 2020]
Function in Penicillium brevicompactum: physiological function (heterologous expression of IMP dehydrogenase gene mpaF dramatically increases mycophenolic acid resistance in Aspergillus nidulans, which does not produce mycophenolic acid.The growth of an Aspergillus nidulans strain expressing mpaF is only marginally affected by mycophenolic acid at concentrations as high as 200 microg/ml) [Hansen 2011]
Variants in Penicillium brevicompactum: S267A (the mutant enzyme of isoform IMPDHA is inhibited by mycophenolic acid) [Freedman 2020]
Cloning in Penicillium brevicompactum: expressed in Escherichia coli BL21(DE3) DELTAguaB cells [Freedman 2020]
Names used in Penicillium brevicompactum: IMPDH-B [Hansen 2011]; mpaF [Hansen 2011]; IMPDHA (isoform) [Freedman 2020]; inosine 5'-monophosphate dehydrogenase [Freedman 2020]

Protein in Salmonella enterica subsp. enterica serovar Typhimurium: studied in [Buzzee 1968]
Natural substrates and products in Salmonella enterica subsp. enterica serovar Typhimurium: inosine 5'-phosphate + NAD+ + H2O => xanthosine 5'-phosphate + NADH (the reaction is irreversible over the range of pH 5.5 to pH 8.8, step in guanylic acid biosynthesis) [Buzzee 1968]
Substrates and products in Salmonella enterica subsp. enterica serovar Typhimurium: inosine 5'-phosphate + NAD+ + H2O => xanthosine 5'-phosphate + NADH [Buzzee 1968]; inosine 5'-phosphate + NAD+ + H2O => xanthosine 5'-phosphate + NADH (the reaction is irreversible over the range of pH 5.5 to pH 8.8) [Buzzee 1968]
Cofactors in Salmonella enterica subsp. enterica serovar Typhimurium: NAD+ [Buzzee 1968]
Inhibitors (-) in Salmonella enterica subsp. enterica serovar Typhimurium: GMP (feedback inhibitor; feed-back inhibitor eliciting 'allosteric' kinetics of the enzyme, determination of the GMP binding site) [Buzzee 1968]
Ki in Salmonella enterica subsp. enterica serovar Typhimurium: Ki over the range of pH 7.3 to 8.5 [Buzzee 1968]
KM in Salmonella enterica subsp. enterica serovar Typhimurium: kinetics [Buzzee 1968]; Km over the range of pH 7.3-8.5 [Buzzee 1968]; 0.02 mM for inosine 5'-phosphate (pH 7.5, 22°C) [Buzzee 1968]
pH optimum in Salmonella enterica subsp. enterica serovar Typhimurium: 7.5 (assay at) [Buzzee 1968]
pH range in Salmonella enterica subsp. enterica serovar Typhimurium: 5.5-8.8 [Buzzee 1968]
Temperature optimum in Salmonella enterica subsp. enterica serovar Typhimurium: 22 °C (assay at room temperature) [Buzzee 1968]
Purification in Salmonella enterica subsp. enterica serovar Typhimurium: partial purification [Buzzee 1968]; partially by ammonium sulfate fractionation [Buzzee 1968]
Names used in Salmonella enterica subsp. enterica serovar Typhimurium: IMP-DH [Buzzee 1968]; IMP:NAD oxidoreductase [Buzzee 1968]; inosine 5'-phosphate dehydrogenase [Buzzee 1968]

Protein in Mycolicibacterium thermoresistibile: guaB (G7CNL4) [Trapero 2020, Juvale 2019]
Natural substrates and products in Mycolicibacterium thermoresistibile: IMP + NAD+ + H2O -> XMP + NADH + H+ [Trapero 2020, Juvale 2019]
Cofactors in Mycolicibacterium thermoresistibile: NAD+ [Trapero 2020, Juvale 2019]
Inhibitors (-) in Mycolicibacterium thermoresistibile: (2Z)-2fluorovinyl-IMP [Trapero 2020]; 2-chloromethyl-IMP [Trapero 2020]; 2-fluoromehtyl-IMP [Trapero 2020]; 2-vinyl-IMP [Trapero 2020]; 6-chloro-IMP [Trapero 2020]; EICARMP [Trapero 2020]; (2S)-N-(4-iodophenyl)-2-(4-methoxyphenoxy)propanamide (7759844) [Juvale 2019]; (2S)-N-[5-(4-bromophenyl)-1H-imidazol-2-yl]-2-[4-(1-methyl-1H-imidazol-4-yl)phenoxy]propanamide (AT080) [Juvale 2019]; 4-(4-bromophenyl)-1H-imidazole (NMR744) [Juvale 2019]; cyclohexyl[4-(isoquinoline-5-sulfonyl)piperazin-1-yl]methanone (VCC234718) [Juvale 2019]; N-(2H-indazol-6-yl)-3,5-dimethyl-1H-pyrazole-4-sulfonamide (TBK6) [Juvale 2019]; N-(4-fluorophenyl)-4-[(2H-indazol-6-yl)sulfamoyl]-3,5-dimethyl-1H-pyrrole-2-carboxamide [Juvale 2019]
Names used in Mycolicibacterium thermoresistibile: IMPDH [Trapero 2020, Juvale 2019]; inosine-5'-monophosphate dehydrogenase [Trapero 2020]; inosine 5'-monophosphate dehydrogenase [Juvale 2019]

Protein in Acinetobacter baumannii: studied in [Alexandre 2015]
Natural substrates and products in Acinetobacter baumannii: IMP + NAD+ + H2O -> XMP + NADH + H+ [Alexandre 2015]
Cofactors in Acinetobacter baumannii: NAD+ [Alexandre 2015]
Function in Acinetobacter baumannii: evolution (classification of bacterial IMPDHs according to the regulation of their catalytic properties and their quaternary structures. Class I IMPDHs are cooperative enzymes for IMP, which are activated by MgATP2- and are octameric in all tested conditions. On the other hand, class II IMPDHs behave as Michaelis-Menten enzymes for both substrates and are tetramers in their apo state or in the presence of IMP, which are shifted to octamers in the presence of NAD+ or MgATP2-) [Alexandre 2015]; metabolism (the enzyme occupies a key position in purine nucleotide metabolism catalyzing the rate-limiting NAD-dependent oxidation of IMP to XMP) [Alexandre 2015]; IMPDH shares a two-domain organization composed of one catalytic domain, a (beta/alpha)8 barrel, and a smaller flanking domain, containing two CBS modules, forming together the Bateman domain, model for the quaternary structure modulation [Alexandre 2015]; physiological function (IMPDH functional regulation, overview) [Alexandre 2015]
Subunits in Acinetobacter baumannii: octamer (IMPDHba is predominantly octameric. In the presence of IMP, class II IMPDHs remain tetrameric) [Alexandre 2015]
pH optimum in Acinetobacter baumannii: 8 [Alexandre 2015]
Temperature optimum in Acinetobacter baumannii: 30 °C (assay at) [Alexandre 2015]
Cloning in Acinetobacter baumannii: gene A1S_3321, sequence comparisons, functional recombinant overexpression of the His-tagged soluble enzyme in Escherichia coli strain BL21(DE3)/pDIA17, the enzyme forms a turbid solution, regardless of the protein concentration or buffer composition [Alexandre 2015]
Names used in Acinetobacter baumannii: A1S_3321 [Alexandre 2015]; class II IMPDH [Alexandre 2015]; guaB [Alexandre 2015]; IMPDH [Alexandre 2015]; IMPDHab [Alexandre 2015]; inosine-5'-monophosphate dehydrogenase [Alexandre 2015]

Protein in Bacillus thuringiensis: serovar monterrey [Alexandre 2015]
Natural substrates and products in Bacillus thuringiensis: IMP + NAD+ + H2O -> XMP + NADH + H+ [Alexandre 2015]
Cofactors in Bacillus thuringiensis: NAD+ [Alexandre 2015]
Function in Bacillus thuringiensis: evolution (classification of bacterial IMPDHs according to the regulation of their catalytic properties and their quaternary structures. Class I IMPDHs are cooperative enzymes for IMP, which are activated by MgATP and are octameric in all tested conditions. On the other hand, class II IMPDHs behave as Michaelis-Menten enzymes for both substrates and are tetramers in their apo state or in the presence of IMP, which are shifted to octamers in the presence of NAD+ or MgATP) [Alexandre 2015]; metabolism (the enzyme occupies a key position in purine nucleotide metabolism catalyzing the rate-limiting NAD-dependent oxidation of IMP to XMP) [Alexandre 2015]; IMPDH shares a two-domain organization composed of one catalytic domain, a (beta/alpha)8 barrel, and a smaller flanking domain, containing two CBS modules, forming together the so-called Bateman domain, model for the quaternary structure modulation [Alexandre 2015]; physiological function (IMPDH functional regulation, overview) [Alexandre 2015]
Subunits in Bacillus thuringiensis: IMPDH shares a two-domain organization composed of one catalytic domain, a (beta/alpha)8 barrel, and a smaller flanking domain, containing two CBS modules, forming together the so-called Bateman domain, model for the quaternary structure modulation [Alexandre 2015]; tetramer (in the presence of IMP, class II IMPDHs remain tetrameric) [Alexandre 2015]
pH optimum in Bacillus thuringiensis: 8 [Alexandre 2015]
Temperature optimum in Bacillus thuringiensis: 30 °C (assay at) [Alexandre 2015]
Cloning in Bacillus thuringiensis: gene guaB, sequence comparisons, functional recombinant overexpression of the His-tagged soluble enzyme in Escherichia coli strain BL21(DE3)/pDIA17 [Alexandre 2015]
Purification in Bacillus thuringiensis: recombinant soluble His-tagged enzyme from Escherichia coli strain BL21(DE3)/pDIA17 by nickel affinity chromatography and gel filtration [Alexandre 2015]
Names used in Bacillus thuringiensis: class II IMPDH [Alexandre 2015]; guaB [Alexandre 2015]; IMPDH [Alexandre 2015]; inosine-5'-monophosphate dehydrogenase [Alexandre 2015]

Protein in Aspergillus nidulans: studied in [Freedman 2020]
Natural substrates and products in Aspergillus nidulans: IMP + NAD+ + H2O -> XMP + NADH + H+ [Freedman 2020]
Cofactors in Aspergillus nidulans: NAD+ [Freedman 2020]
Inhibitors (-) in Aspergillus nidulans: the enzyme is not inhibited by mycophenolic acid [Freedman 2020]
KM in Aspergillus nidulans: 0.015 mM for IMP (wild type enzyme, at pH 8.0 and 25°C) [Freedman 2020]; 0.015 mM for IMP (mutant enzyme A267S, at pH 8.0 and 25°C) [Freedman 2020]; 0.12 mM for NAD+ (wild type enzyme, at pH 8.0 and 25°C) [Freedman 2020]; 0.19 mM for NAD+ (mutant enzyme A267S, at pH 8.0 and 25°C) [Freedman 2020]
kcat in Aspergillus nidulans: 1.9 s-1 for NAD+ (wild type enzyme, at pH 8.0 and 25°C) [Freedman 2020]; 1.9 s-1 for IMP (wild type enzyme, at pH 8.0 and 25°C) [Freedman 2020]; 1.9 s-1 for NAD+ (mutant enzyme A267S, at pH 8.0 and 25°C) [Freedman 2020]; 1.9 s-1 for IMP (mutant enzyme A267S, at pH 8.0 and 25°C) [Freedman 2020]
Variants in Aspergillus nidulans: A267S (the mutant enzyme is inhibited by mycophenolic acid) [Freedman 2020]
Cloning in Aspergillus nidulans: expressed in Escherichia coli BL21(DE3) DELTAguaB cells [Freedman 2020]
Names used in Aspergillus nidulans: IMPDH [Freedman 2020]; IMPDHA (isoform) [Freedman 2020]; inosine 5'-monophosphate dehydrogenase [Freedman 2020]

Protein in Schizosaccharomyces pombe: studied in [Pourquie 1969]
Substrates and products in Schizosaccharomyces pombe: inosine 5'-phosphate + NAD+ + H2O -> xanthosine 5'-phosphate + NADH [Pourquie 1969]
Cofactors in Schizosaccharomyces pombe: NAD+ [Pourquie 1969]
Activators (+) in Schizosaccharomyces pombe: ATP (30% activation at 0.8 mM) [Pourquie 1969]
Inhibitors (-) in Schizosaccharomyces pombe: ATP (0.8 mM, not) [Pourquie 1969]; CMP (25% inhibition at 0.6 mM) [Pourquie 1969]; GDP (45% inhibition at 0.6 mM) [Pourquie 1969]; GMP (55% inhibition at 0.6 mM) [Pourquie 1969]; GTP (45% inhibition at 0.6 mM) [Pourquie 1969]; TMP (25% inhibition at 0.6 mM) [Pourquie 1969]; UMP (25% inhibition at 0.6 mM) [Pourquie 1969]
KM in Schizosaccharomyces pombe: 2 mM for K+ [Pourquie 1969]
Specific activity in Schizosaccharomyces pombe: 0.008 µmol/min/mg [Pourquie 1969]
pH optimum in Schizosaccharomyces pombe: 8.2-9.5 [Pourquie 1969]
Storage in Schizosaccharomyces pombe: -20°C , no appreciable loss of activity for a few weeks in 20-25% glycerol [Pourquie 1969]
Purification in Schizosaccharomyces pombe: partial purification [Pourquie 1969]

Protein in Tritrichomonas foetus: studied in [Yu 2019]
Natural substrates and products in Tritrichomonas foetus: IMP + NAD+ + H2O -> XMP + NADH + H+ [Yu 2019]
Substrates and products in Tritrichomonas foetus: the enzyme does not hydrolyze oxanosine monophosphate [Yu 2019]
Cofactors in Tritrichomonas foetus: NAD+ [Yu 2019]
Inhibitors (-) in Tritrichomonas foetus: GMP [Yu 2019]; oxanosine monophosphate (potent reversible competitive inhibitor) [Yu 2019]
Ki in Tritrichomonas foetus: 0.000017 mM for oxanosine monophosphate (at pH 8.0 and 25°C) [Yu 2019]; 0.024 mM for GMP (at pH 8.0 and 25°C) [Yu 2019]
KM in Tritrichomonas foetus: 0.0063 mM for IMP (at pH 8.0 and 25°C) [Yu 2019]; 0.08 mM for NAD+ (at pH 8.0 and 25°C) [Yu 2019]
kcat in Tritrichomonas foetus: 0.7 s-1 for NAD+ (at pH 8.0 and 25°C) [Yu 2019]; 0.7 s-1 for IMP (at pH 8.0 and 25°C) [Yu 2019]
Cloning in Tritrichomonas foetus: expressed in Escherichia coli BL21 cells [Yu 2019]
Purification in Tritrichomonas foetus: Ni-NTA Sepharose bead chromatography and Superdex 200 gel filtration [Yu 2019]
Names used in Tritrichomonas foetus: IMPDH [Yu 2019]; inosine 5'-monophosphate dehydrogenase [Yu 2019]

Protein in Bacillus cereus: studied in [Miyamoto 1998]; JCM 2152 and ts-4 [Kim 2000]
Substrates and products in Bacillus cereus: inosine 5'-diphosphate + NAD+ + H2O -> xanthosine 5'-diphosphate + NADH [Miyamoto 1998, Kim 2000]; inosine 5'-phosphate + NAD+ + H2O -> xanthosine 5'-phosphate + NADH [Miyamoto 1998, Kim 2000]; inosine 5'-triphosphate + NAD+ + H2O -> xanthosine 5'-triphosphate + NADH [Miyamoto 1998, Kim 2000]
Metals and ions in Bacillus cereus: influence of various metal ions on enzyme activity [Miyamoto 1998]
Inhibitors (-) in Bacillus cereus: Fe3+ (11% inhibition at 1 nM) [Miyamoto 1998]; Zn2+ (complete inhibition at 1 nM) [Miyamoto 1998]
Specific activity in Bacillus cereus: 5.03 µmol/min/mg [Miyamoto 1998]
Subunits in Bacillus cereus: tetramer (4 * 56000 gel filtration) [Miyamoto 1998, Kim 2000]
Molecular weight in Bacillus cereus: 56000 Da (SDS-PAGE) [Miyamoto 1998, Kim 2000]; 55390 Da (calculated from amino acid sequence) [Kim 2000]; 225000 Da (gel filtration) [Kim 2000]
pH optimum in Bacillus cereus: 9.5 (40% of activity at pH 8.0) [Miyamoto 1998]; 9.5 [Kim 2000]

Protein in Streptococcus suis: type 2 strain [Zhang 2009]; A0A0K2E8F8 (serotype 2, SS2, strain ZY05719 is isolated from diseased pigs in Sichuan Province, China, in 2005) [Zhou 2014]
Natural substrates and products in Streptococcus suis: IMP + NAD+ + H2O -> XMP + NADH + H+ [Zhou 2014]
Substrates and products in Streptococcus suis: inosine 5'-phosphate + NAD+ + H2O -> xanthosine 5'-phosphate + NADH + H+ [Zhang 2009]
Cofactors in Streptococcus suis: NAD+ [Zhang 2009, Zhou 2014]
Function in Streptococcus suis: malfunction (IMPDH enzyme deletion leads to suppression of the glycolytic pathway enzymes triosephosphate isomerase (TPI) and glyceraldehyde phosphate dehydrogenase (GAPDH). The adhesion to host cells is the crucial step to cause infection for the pathogen, and reduction of adhesion of the IMPDH deletion mutant strain to some extent causes the attenuated virulence of the IMPDH deletion mutant strain in pigs, reduced adhesion ofthe mutant strain to PK15 and HEp-2 cells) [Zhou 2014]
Variants in Streptococcus suis: impdh-knockout mutant (DELTAIMPDH) is slower in growth and one pH unit higher than the parent after 6 h of culturing. DELTAIMPDH is negative for fermentation maltose, salicin, lactose, raffinose, mannose and glucose metabolism in contrast to the parent strain, but it can fermentate esculin, nitrate and glucosamine like the parent. The mutant is attenuated in mouse models of infection for 2.5times and not be capable of causing death in porcine models of infection in contrast with the parent [Zhang 2009]; construction of an IMPDH knockout mutant strain ZY05719 [Zhou 2014]
Molecular weight in Streptococcus suis: 52200 Da ((His)6 IMPDH protein, Western blot analysis) [Zhang 2009]
Temperature optimum in Streptococcus suis: 37 °C (assay at) [Zhou 2014]
Storage in Streptococcus suis: -20°C [Zhang 2009]
Cloning in Streptococcus suis: pET32 expression plasmid, from which the impdh gene is inducibly overexpressed in Escherichia coli BL21 (DE3) to produce IMPDH with a hexahistidyl N-terminus [Zhang 2009]
Purification in Streptococcus suis: by Ni-NTA affinity chromatography [Zhang 2009]
Names used in Streptococcus suis: IMPDH [Zhang 2009, Zhou 2014]; inosine 5-monophosphate dehydrogenase [Zhang 2009, Zhou 2014]

Protein in Trypanosoma congolense: A0A0S3MSA1 [Suganuma 2016]
Inhibitors (-) in Trypanosoma congolense: (E)-6-(4-hydroxy-6-methoxy-7-methyl-3-oxo-1,3-dihydroisobenzofuran-5-yl)-4-methyl-N-(1,3,4-thiadiazol-2-yl)hex-4-enamide (4.59% inhibition at 0.001 mg) [Suganuma 2016]; (E)-6-(4-hydroxy-6-methoxy-7-methyl-3-oxo-1,3-dihydroisobenzofuran-5-yl)-4-methyl-N-(1H-1,2,4-triazol-5-yl)hex-4-enamide (98.87% inhibition at 0.001 mg) [Suganuma 2016]; (E)-6-(4-hydroxy-6-methoxy-7-methyl-3-oxo-1,3-dihydroisobenzofuran-5-yl)-4-methyl-N-(1H-tetrazol-5-yl)hex-4-enamide (3.59% inhibition at 0.001 mg) [Suganuma 2016]; (E)-6-(4-hydroxy-6-methoxy-7-methyl-3-oxo-1,3-dihydroisobenzofuran-5-yl)-4-methyl-N-(4H-1,2,4-triazol-4-yl)hex-4-enamide (4.65% inhibition at 0.001 mg) [Suganuma 2016]; (E)-6-(4-hydroxy-6-methoxy-7-methyl-3-oxo-1,3-dihydroisobenzofuran-5-yl)-4-methyl-N-(pyridin-2-yl)hex-4-enamide (2.36% inhibition at 0.001 mg) [Suganuma 2016]; (E)-6-(4-hydroxy-6-methoxy-7-methyl-3-oxo-1,3-dihydroisobenzofuran-5-yl)-4-methyl-N-(thiazol-2-yl)hex-4-enamide (1.45% inhibition at 0.001 mg) [Suganuma 2016]; (E)-6-(4-hydroxy-6-methoxy-7-methyl-3-oxo-1,3-dihydroisobenzofuran-5-yl)-4-methylhex-4-enethioic S-acid (3.03% inhibition at 0.001 mg) [Suganuma 2016]; (E)-N-hydroxy-6-(4-hydroxy-6-methoxy-7-methyl-3-oxo-1,3-dihydroisobenzofuran-5-yl)-4-methylhex-4-enamide (94.46% inhibition at 0.001 mg) [Suganuma 2016]; (R,E)-7-hydroxy-5-methoxy-4-methyl-6-(3-methyl-6-(oxiran-2-yl)-6-oxohex-2-en-1-yl)isobenzofuran-1(3H)-one (3.15% inhibition at 0.001 mg) [Suganuma 2016]; (S,E)-7-hydroxy-5-methoxy-4-methyl-6-(3-methyl-6-(oxiran-2-yl)-6-oxohex-2-en-1-yl)isobenzofuran-1(3H)-one (0.06% inhibition at 0.001 mg) [Suganuma 2016]; Mycophenolic acid (99.60% inhibition at 0.001 mg, inhibits the enzyme activity and leads to complete inhibition of proliferation of Trypanosoma at below 0.001 mM. Mycophenolic acid derivatives can act as trypanocidal drugs with trypanocidal activity) [Suganuma 2016]; Pentamidine (complete inhibition at 500 ng/ml) [Suganuma 2016]; S-(prop-1-en-2-yl) (E)-6-(4-hydroxy-6-methoxy-7-methyl-3-oxo-1,3-dihydroisobenzofuran-5-yl)-4-methylhex-4-enethioate (6.51% inhibition at 0.001 mg) [Suganuma 2016]
Names used in Trypanosoma congolense: IMP dehydrogenase [Suganuma 2016]

Protein in Trypanosoma evansi: studied in [Suganuma 2016]
Inhibitors (-) in Trypanosoma evansi: (E)-6-(4-hydroxy-6-methoxy-7-methyl-3-oxo-1,3-dihydroisobenzofuran-5-yl)-4-methyl-N-(1,3,4-thiadiazol-2-yl)hex-4-enamide (29.44% inhibition at 0.001 mg) [Suganuma 2016]; (E)-6-(4-hydroxy-6-methoxy-7-methyl-3-oxo-1,3-dihydroisobenzofuran-5-yl)-4-methyl-N-(1H-1,2,4-triazol-5-yl)hex-4-enamide (42.79% inhibition at 0.001 mg) [Suganuma 2016]; (E)-6-(4-hydroxy-6-methoxy-7-methyl-3-oxo-1,3-dihydroisobenzofuran-5-yl)-4-methyl-N-(1H-tetrazol-5-yl)hex-4-enamide (19.94% inhibition at 0.001 mg) [Suganuma 2016]; (E)-6-(4-hydroxy-6-methoxy-7-methyl-3-oxo-1,3-dihydroisobenzofuran-5-yl)-4-methyl-N-(4H-1,2,4-triazol-4-yl)hex-4-enamide (32.43% inhibition at 0.001 mg) [Suganuma 2016]; (E)-6-(4-hydroxy-6-methoxy-7-methyl-3-oxo-1,3-dihydroisobenzofuran-5-yl)-4-methyl-N-(pyridin-2-yl)hex-4-enamide (16.66% inhibition at 0.001 mg) [Suganuma 2016]; (E)-6-(4-hydroxy-6-methoxy-7-methyl-3-oxo-1,3-dihydroisobenzofuran-5-yl)-4-methyl-N-(thiazol-2-yl)hex-4-enamide (17.11% inhibition at 0.001 mg) [Suganuma 2016]; (E)-6-(4-hydroxy-6-methoxy-7-methyl-3-oxo-1,3-dihydroisobenzofuran-5-yl)-4-methylhex-4-enethioic S-acid (13.61% inhibition at 0.001 mg) [Suganuma 2016]; (E)-N-hydroxy-6-(4-hydroxy-6-methoxy-7-methyl-3-oxo-1,3-dihydroisobenzofuran-5-yl)-4-methylhex-4-enamide (14.21% inhibition at 0.001 mg) [Suganuma 2016]; (R,E)-7-hydroxy-5-methoxy-4-methyl-6-(3-methyl-6-(oxiran-2-yl)-6-oxohex-2-en-1-yl)isobenzofuran-1(3H)-one (9.49% inhibition at 0.001 mg) [Suganuma 2016]; (S,E)-7-hydroxy-5-methoxy-4-methyl-6-(3-methyl-6-(oxiran-2-yl)-6-oxohex-2-en-1-yl)isobenzofuran-1(3H)-one (11.99% inhibition at 0.001 mg) [Suganuma 2016]; Mycophenolic acid (90.53% inhibition at 0.001 mg, inhibits the enzyme activity and leads to complete inhibition of proliferation of Trypanosoma at below 0.001 mM. Mycophenolic acid derivatives can act as trypanocidal drugs with trypanocidal activity) [Suganuma 2016]; Pentamidine (complete inhibition at 500 ng/ml) [Suganuma 2016]; S-(prop-1-en-2-yl) (E)-6-(4-hydroxy-6-methoxy-7-methyl-3-oxo-1,3-dihydroisobenzofuran-5-yl)-4-methylhex-4-enethioate (12.79% inhibition at 0.001 mg) [Suganuma 2016]
Names used in Trypanosoma evansi: IMP dehydrogenase [Suganuma 2016]

Protein in Pisum sativum: var. Canners' Perfection [Turner 1961]
Substrates and products in Pisum sativum: inosine + NAD+ + H2O -> xanthosine + NADH (8% of the rate with inosine 5'-phosphate) [Turner 1961]; inosine 5'-phosphate + NAD+ + H2O -> xanthosine 5'-phosphate + NADH [Turner 1961]
Cofactors in Pisum sativum: NAD+ [Turner 1961]
Metals and ions in Pisum sativum: K+ (activation) [Turner 1961]; K+ (maximum activity at 33-66 mM KCl) [Turner 1961]
Inhibitors (-) in Pisum sativum: HgCl2 (complete inactivation at 0.5 mM) [Turner 1961]; iodoacetate (98% inhibition at 10 mM) [Turner 1961]; p-hydroxymercuribenzoate (97% inactivation at 1 mM) [Turner 1961]
Source tissue in Pisum sativum: seed [Turner 1961]
pH optimum in Pisum sativum: 8 [Turner 1961]
pH range in Pisum sativum: 7.5-9.5 (pH 7.5: about 55% of activity maximum, pH 9.5: about 70% of activity maximum) [Turner 1961]; 7.5-8.7 (pH 7.5: about 60% of activity maximum, pH 8.7: about 40% of activity maximum) [Turner 1961]
Storage in Pisum sativum: -15°C, 10% loss of activity within 2 weeks and 40% loss after 6 weeks [Turner 1961]

Protein in Leishmania amazonensis: Q2TUW2 [Pitaluga 2015]
Natural substrates and products in Leishmania amazonensis: IMP + NAD+ + H2O -> XMP + NADH + H+ [Pitaluga 2015]
Cofactors in Leishmania amazonensis: NAD+ [Pitaluga 2015]
Inhibitors (-) in Leishmania amazonensis: no inhibition by tiazofurin and benzamide [Pitaluga 2015]; Mycophenolic acid [Pitaluga 2015]; ribavirin [Pitaluga 2015]
Function in Leishmania amazonensis: malfunction (IMPDH inhibitors ribavirin and mycophenolic acid prevents cell growth and generates an apoptosis-like phenotype in sub-populations of L.eishmania amazonensis promastigotes. A subpopulation of parasites undergoes apoptosislike cell death in the nutrient poor environment of the vector gut) [Pitaluga 2015]; metabolism (IMPDH is a key enzyme in the purine nucleotide pathway) [Pitaluga 2015]; physiological function (a small percentage of Leishmania amazonensis undergoes programmed cell death (PCD) under heat shock, imitating host infection reaction, involving the enzyme IMPDH of the purine metabolism. Enzyme IMPDH is a key enzyme in the purine nucleotide pathway, and is related to cell growth and apoptosis) [Pitaluga 2015]
Expression in Leishmania amazonensis: down-regulated (downregulation of impdh expression under heat shock treatment) [Pitaluga 2015]
Source tissue in Leishmania amazonensis: promastigote [Pitaluga 2015]
Names used in Leishmania amazonensis: IMPDH [Pitaluga 2015]; inosine 5' monophosphate dehydrogenase [Pitaluga 2015]

References:
[Hupe 1986] Hupe, D.J.; Azzolina, B.A.; Behrens, N.D. IMP dehydrogenase from the intracellular parasitic protozoan Eimeria tenella and its inhibition by mycophenolic acid (1986), J. Biol. Chem., 261, 8363-8369.
[Buzzee 1968] Buzzee, D.H.; Levin, A.P. Demonstration of an effector site for the enzyme inosine 5-phosphate dehydrogenase (1968), Biochem. Biophys. Res. Commun., 30, 673-677.
[Pourquie 1969] Pourquie, J. Regulation of the biosynthesis of purine nucleotides in Schizosaccharomyces pombe. II. Kinetic studies of IMP dehydrogenase (1969), Biochim. Biophys. Acta, 185, 310-315.
[Turner 1961] Turner, J.F.; King, J.E. Inosine 5'-phosphate dehydrogenase of pea seeds (1961), Biochem. J., 79, 147-151.
[Miyamoto 1998] Miyamoto, T.; Mtsuno, K.; Kim S.I.; Honjoh, K.I.; Hatano, S. Purification and some properties of IMP dehydrogenase of Bacillus cereus (1998), Microbiol. Res., 153, 23-27.
[Hedstrom 1999] Hedstrom, L. IMP dehydrogenase: Mechanism of action and inhibition (1999), Curr. Med. Chem., 6, 545-560.
[Kim 2000] Kim, S.I.; Miyamoto, T.; Jonjoh, K.I.; Hatano, S. Molecular cloning, overproduction and characterization of the Bacillus cereus IMP dehydrogenase (2000), Biosci. Biotechnol. Biochem., 64, 1210-1216.
[Hedstrom 2009] Hedstrom, L. IMP dehydrogenase: Structure, mechanism, and inhibition (2009), Chem. Rev., 109, 2903-2928.
[Zhang 2009] Zhang, X.H.; He, K.W.; Duan, Z.T.; Zhou, J.M.; Yu, Z.Y.; Ni, Y.X.; Lu, C.P. Identification and characterization of inosine 5-monophosphate dehydrogenase in Streptococcus suis type 2 (2009), Microb. Pathog., 7, 267-273.
[Hansen 2011] Hansen, B.; Genee, H.; Kaas, C.; Nielsen, J.; Regueira, T.; Mortensen, U.; Frisvad, J.; Patil, K. A new class of IMP dehydrogenase with a role in self-resistance of mycophenolic acid producing fungi (2011), BMC Microbiol., 11, 202.
[Suganuma 2016] Suganuma, K.; Sarwono, A.E.; Mitsuhashi, S.; J?kalski, M.; Okada, T.; Nthatisi, M.; Yamagishi, J.; Ubukata, M.; Inoue, N. Mycophenolic acid and its derivatives as potential chemotherapeutic agents targeting inosine monophosphate dehydrogenase in Trypanosoma congolense (2016), Antimicrob. Agents Chemother., 60, 4391-4393.
[Zhou 2014] Zhou, J.; Zhang, X.; He, K.; Wang, W.; Ni, Y.; Zhu, H.; Yu, Z.; Mao, A.; Lv, L. Characterization and proteome analysis of inosine 5-monophosphate dehydrogenase in epidemic Streptococcus suis serotype 2 (2014), Curr. Microbiol., 68, 663-669.
[Pitaluga 2015] Pitaluga, A.N.; Moreira, M.E.; Traub-Csekoe, Y.M. A putative role for inosine 5 monophosphate dehydrogenase (IMPDH) in Leishmania amazonensis programmed cell death (2015), Exp. Parasitol., 149, 32-38.
[Alexandre 2015] Alexandre, T.; Raynal, B.; Rayna, B.; Munier-Lehmann, H. Two classes of bacterial IMPDHs according to their quaternary structures and catalytic properties (2015), PLoS ONE, 10, e0116578.
[Trapero 2020] Trapero, A.; Pacitto, A.; Chan, D.S.; Abell, C.; Blundell, T.L.; Ascher, D.B.; Coyne, A.G. Covalent inactivation of Mycobacterium thermoresistibile inosine-5'-monophosphate dehydrogenase (IMPDH) (2020), Bioorg. Med. Chem. Lett., 30, 126792 .
[Yu 2019] Yu, R.; Kim, Y.; Maltseva, N.; Braunstein, P.; Joachimiak, A.; Hedstrom, L. Oxanosine monophosphate is a covalent inhibitor of inosine 5'-monophosphate dehydrogenase (2019), Chem. Res. Toxicol., 32, 456-466 .
[Juvale 2019] Juvale, K.; Shaik, A.; Kirubakaran, S. Inhibitors of inosine 5'-monophosphate dehydrogenase as emerging new generation antimicrobial agents (2019), MedChemComm, 10, 1290-1301 .
[Nass 2020] Nass, K.; Redecke, L.; Perbandt, M.; Yefanov, O.; Klinge, M.; Koopmann, R.; Stellato, F.; Gabdulkhakov, A.; Schoenherr, R.; Rehders, D.; Lahey-Rudolph, J.M.; Aquila, A.; Barty, A.; Basu, S.; Doak, R.B.; Duden, R.; Frank, M.; Fromme, R.; Kassemeyer, S.; Katona, G.; Kirian, R.; Liu, H.; Majoul, I.; Mart, M.a.r.t.i. In cellulo crystallization of Trypanosoma brucei IMP dehydrogenase enables the identification of genuine co-factors (2020), Nat. Commun., 11, 620 .
[Freedman 2020] Freedman, R.; Yu, R.; Sarkis, A.W.; Hedstrom, L. A structural determinant of mycophenolic acid resistance in eukaryotic inosine 5'-monophosphate dehydrogenases (2020), Protein Sci., 29, 686-694 .